Nucleotide Salvage Pathway in Shigella sonnei Ss046
Subsystem of iSSON_1240, a genome-scale metabolic model of Shigella sonnei Ss046. It holds 137 reactions and 75 genes.

- 2',3'-Cyclic UMP + H2O → 3 UMP + H+ in the periplasm. 2',3'-cyclic-nucleotide phosphodiesterase (UMP) (periplasm) (EC 3.1.4.16), encoded by cpdB. Rhea 27879, 27881; KEGG R03538; MetaNetX MNXR94723.
- 3 UMP + H2O → Phosphate + Uridine in the periplasm. 3'-nucleotidase (UMP) (periplasm) (EC 3.1.3.6), encoded by cpdB. Rhea 27891, 27890; KEGG R01877; MetaNetX MNXR94932.
- 2',3'-Cyclic CMP + H2O → 3 CMP + H+ in the periplasm. 2',3'-cyclic-nucleotide phosphodiesterase (CMP) (periplasm) (EC 3.1.4.16), encoded by cpdB. Rhea 27882, 27884; KEGG R03929; MetaNetX MNXR94724.
- 3 CMP + H2O → Cytidine + Phosphate in the periplasm. 3'-nucleotidase (CMP) (periplasm) (EC 3.1.3.6), encoded by cpdB. Rhea 27895, 27897; KEGG R02370; MetaNetX MNXR94934.
- 2',3'-Cyclic AMP + H2O → 3 AMP + H+ in the periplasm. 2',3'-cyclic-nucleotide phosphodiesterase (AMP) (periplasm) (EC 3.1.4.16), encoded by cpdB. Rhea 27886, 27887; KEGG R03537; MetaNetX MNXR94722.
- 3 AMP + H2O → Adenosine + Phosphate in the periplasm. 3'-nucleotidase (AMP) (periplasm) (EC 3.1.3.6), encoded by cpdB. Rhea 27901, 27899; KEGG R01562; MetaNetX MNXR94935.
- 2',3'-Cyclic GMP + H2O → Guanosine 3 phosphate + H+ in the periplasm. 2',3'-cyclic-nucleotide phosphodiesterase (GMP) (periplasm) (EC 3.1.4.16), encoded by cpdB. Rhea 27858, 27860; KEGG R05135; MetaNetX MNXR94725.
- Guanosine 3 phosphate + H2O → Guanosine + Phosphate in the periplasm. 3'-nucleotidase (GMP) (periplasm) (EC 3.1.3.6), encoded by cpdB. Rhea 27864, 27865; KEGG R02148; MetaNetX MNXR94936.
- ADPribose + H2O → AMP + 2 H+ + Alpha-D-Ribose 5-phosphate in the cytosol. ADPribose diphosphatase (EC 3.6.1.13), encoded by yrfE or yqiE. MetaNetX MNXR95480.
- AMP + ATP ⇌ 2 ADP in the cytosol. Adenylate kinase (EC 2.7.4.3), encoded by adk. Rhea 12975, 12973; KEGG R00127; MetaNetX MNXR95450.
- AMP + GTP ⇌ ADP + GDP in the cytosol. Adentylate kinase (GTP) (EC 2.7.4.10, 2.7.4.4), encoded by adk. Rhea 29865, 29863; MetaNetX MNXR95452.
- ATP → CAMP + Diphosphate in the cytosol. Adenylate cyclase (EC 4.6.1.1), encoded by cyaA. Rhea 15389, 15390; KEGG R00089; MetaNetX MNXR95444.
- CAMP + H2O → AMP + H+ in the cytosol. 3',5'-cyclic-nucleotide phosphodiesterase (EC 3.1.4.53, 3.1.4.17), encoded by SSON_1635. Rhea 25278, 25280; KEGG R00191; MetaNetX MNXR95886.
- AMP + H2O → Adenine + Alpha-D-Ribose 5-phosphate in the cytosol. AMP nucleosidase (EC 3.2.2.4), encoded by amn. MetaNetX MNXR95827.
- Adenine + 5-Phospho-alpha-D-ribose 1-diphosphate → AMP + Diphosphate in the cytosol. Adenine phosphoribosyltransferase (EC 2.4.2.8, 2.4.2.7), encoded by apt. Rhea 16610, 16612; KEGG R00190; MetaNetX MNXR95482.
- Adenine + H2O + H+ → Hypoxanthine + Ammonium in the cytosol. Adenine deaminase (EC 3.5.4.2), encoded by yicP. Rhea 23690, 23689; KEGG R01244; MetaNetX MNXR95443.
- H2O + Hypoxanthine + NAD+ → H+ + NADH + Xanthine in the cytosol. Hypoxanthine dehydrogenase (EC 1.17.1.4), encoded by SSON_3017 and ygeT and SSON_3019. Rhea 24671, 24672; KEGG R01768; MetaNetX MNXR100747.
- H2O + NAD+ + Xanthine → H+ + NADH + Urate in the cytosol. Xanthine dehydrogenase (EC 1.17.1.4), encoded by SSON_3017 and ygeT and SSON_3019. Rhea 16669, 16670; KEGG R02103; MetaNetX MNXR105225.
- 5-Phospho-alpha-D-ribose 1-diphosphate + Xanthine → Diphosphate + Xanthosine 5'-phosphate in the cytosol. Xanthine phosphoribosyltransferase (EC 2.4.2.8, 2.4.2.22), encoded by gpt. Rhea 10800, 10803; KEGG R02142; MetaNetX MNXR105243.
- H2O + Xanthosine 5'-phosphate → Phosphate + Xanthosine in the cytosol. 5'-nucleotidase (XMP) (EC 3.1.3.5), encoded by surE. Rhea 28532, 28530; KEGG R02719; MetaNetX MNXR102029.
- H2O + Xanthosine → D-Ribose + Xanthine in the cytosol. Xanthosine hydrolase (EC 3.2.2.1), encoded by yaaF. Rhea 27994, 27995; KEGG R02143; MetaNetX MNXR105245.
- Phosphate + Xanthosine ⇌ Alpha-D-Ribose 1-phosphate + Xanthine in the cytosol. Purine-nucleoside phosphorylase (Xanthosine) (EC 2.4.2.1, 2.4.2.-), encoded by xapA. Rhea 27639, 27638; KEGG R02297; MetaNetX MNXR103349.
- Adenosine + Phosphate ⇌ Adenine + Alpha-D-Ribose 1-phosphate in the cytosol. Purine-nucleoside phosphorylase (Adenosine) (EC 2.4.2.1), encoded by deoD. Rhea 27644, 27645; KEGG R01561; MetaNetX MNXR103343.
- Deoxyadenosine + Phosphate ⇌ 2-Deoxy-D-ribose 1-phosphate + Adenine in the cytosol. Purine-nucleoside phosphorylase (Deoxyadenosine) (EC 2.4.2.1), encoded by deoD. Rhea 27743, 27742; KEGG R02557; MetaNetX MNXR103344.
- Deoxyuridine + Phosphate ⇌ 2-Deoxy-D-ribose 1-phosphate + Uracil in the cytosol. Deoxyuridine phosphorylase (EC 2.4.2.3, 2.4.2.1, 2.4.2.4, 2.4.2.2), encoded by deoA or deoD. Rhea 22825, 22824; KEGG R02484; MetaNetX MNXR97818.
- Deoxyguanosine + Phosphate ⇌ 2-Deoxy-D-ribose 1-phosphate + Guanine in the cytosol. Purine-nucleoside phosphorylase (Deoxyguanosine) (EC 2.4.2.1, 2.4.2.4), encoded by deoD. Rhea 27741, 27738; KEGG R01969; MetaNetX MNXR103346.
- Deoxyinosine + Phosphate ⇌ 2-Deoxy-D-ribose 1-phosphate + Hypoxanthine in the cytosol. Purine-nucleoside phosphorylase (Deoxyinosine) (EC 2.4.2.1, 2.4.2.4), encoded by deoD. Rhea 27750, 27751; KEGG R02748; MetaNetX MNXR103348.
- Phosphate + Thymidine ⇌ 2-Deoxy-D-ribose 1-phosphate + Thymine in the cytosol. Thymidine phosphorylase (EC 2.4.2.4, 2.4.2.2), encoded by deoA. Rhea 16040, 16038; KEGG R01570; MetaNetX MNXR104887.
- Hypoxanthine + 5-Phospho-alpha-D-ribose 1-diphosphate → IMP + Diphosphate in the cytosol. Hypoxanthine phosphoribosyltransferase (Hypoxanthine) (EC 2.4.2.8), encoded by gpt or hpt. Rhea 17976, 17974; KEGG R01132; MetaNetX MNXR100752.
- H2O + IMP → Inosine + Phosphate in the cytosol. 5'-nucleotidase (IMP) (EC 3.1.3.5, 3.1.3.99), encoded by surE. Rhea 27721, 27718; KEGG R01126; MetaNetX MNXR102030.
- H2O + Inosine → Hypoxanthine + D-Ribose in the cytosol. Inosine hydrolase (EC 3.2.2.8, 3.2.2.2, 3.2.2.1), encoded by yaaF. Rhea 16658, 16657; KEGG R01770; MetaNetX MNXR100844.
- Inosine + Phosphate ⇌ Hypoxanthine + Alpha-D-Ribose 1-phosphate in the cytosol. Purine-nucleoside phosphorylase (Inosine) (EC 2.4.2.15, 2.4.2.1), encoded by deoD. Rhea 27649, 27647; KEGG R01863; MetaNetX MNXR103347.
- Guanosine + Phosphate ⇌ Guanine + Alpha-D-Ribose 1-phosphate in the cytosol. Purine-nucleoside phosphorylase (Guanosine) (EC 2.4.2.15, 2.4.2.1), encoded by deoD. Rhea 13236, 13234; KEGG R02147; MetaNetX MNXR103345.
- Guanine + H2O + H+ → Ammonium + Xanthine in the cytosol. Guanine deaminase (EC 3.5.4.3), encoded by SSON_3036. Rhea 14665, 14667; KEGG R01676; MetaNetX MNXR100464.
- Guanine + 5-Phospho-alpha-D-ribose 1-diphosphate → GMP + Diphosphate in the cytosol. Guanine phosphoribosyltransferase (EC 2.4.2.8, 2.4.2.7, 2.4.2.22), encoded by gpt or hpt. Rhea 25427, 25426; KEGG R01229; MetaNetX MNXR100409.
- ATP + GMP ⇌ ADP + GDP in the cytosol. Guanylate kinase (GMP:ATP) (EC 2.7.4.8), encoded by gmk. Rhea 20783, 20782; KEGG R00332; MetaNetX MNXR100144.
- GMP + H2O → Guanosine + Phosphate in the cytosol. 5'-nucleotidase (GMP) (EC 3.1.3.5), encoded by surE. Rhea 27715, 27716; KEGG R01227; MetaNetX MNXR100381.
- ATP + Guanosine → ADP + GMP + H+ in the cytosol. Guanosine kinase (EC 2.7.1.73), encoded by gsk. Rhea 27711, 27710; KEGG R01228; MetaNetX MNXR100432.
- Phosphate + Uridine ⇌ Alpha-D-Ribose 1-phosphate + Uracil in the cytosol. Pyrimidine-nucleoside phosphorylase (uracil) (EC 2.4.2.3, 2.4.2.2), encoded by udp. Rhea 24391, 24388; KEGG R01876; MetaNetX MNXR103377.
- 5,6-dihydrouracil + NAD+ ⇌ H+ + NADH + Uracil in the cytosol. Dihydrouracil dehydrogenase (NAD) (EC 1.3.1.1), encoded by yeiA and preB. Rhea 20189, 20192; KEGG R00977; MetaNetX MNXR97816.
- H+ + NADH + O2 + Uracil → NAD+ + Ureidoacrylate peracid in the cytosol. Pyrimidine oxygenase, encoded by rutA and SSON_1025. MetaNetX MNXR103383.
- H2O + Ureidoacrylate peracid → Carbamate + H+ + Peroxyaminoacrylate in the cytosol. Peroxyureidoacrylate hydrolase (EC 3.5.1.110), encoded by SSON_1030. Rhea 31592, 31594; KEGG R09947; MetaNetX MNXR105143.
- Carbamate + 2 H+ → CO2 + Ammonium in the cytosol. Carbamate deaminase (EC 4.2.1.104, 3.5.1.110), spontaneous (no gene). Rhea 15652, 15651; KEGG R07316; MetaNetX MNXR96481.
- NADH + Peroxyaminoacrylate → 3-Aminoacrylate + H2O + NAD+ in the cytosol. Peroxyaminoacrylate reductase, encoded by rutC. MetaNetX MNXR103056.
- 3-Aminoacrylate + H2O + H+ → Malonate semialdehyde + Ammonium in the cytosol. 3-aminoacrylate hydrolase (EC 3.5.1.-), encoded by SSON_1027. Rhea 34948, 34947; KEGG R09983; MetaNetX MNXR94854.
- H+ + Malonate semialdehyde + NADPH → 3-Hydroxypropanoate + NADP+ in the cytosol. Malonic semialdehyde reductase (EC 1.1.1.298, 1.1.1.-), encoded by SSON_1026 or ydfG. Rhea 26439, 26438; KEGG R09289; MetaNetX MNXR101737.
- 5-Phospho-alpha-D-ribose 1-diphosphate + Uracil → Diphosphate + UMP in the cytosol. Uracil phosphoribosyltransferase (EC 2.4.2.9), encoded by upp. Rhea 13018, 13019; KEGG R00966; MetaNetX MNXR105142.
- H2O + UMP → Phosphate + Uridine in the cytosol. 5'-nucleotidase (UMP) (EC 3.1.3.5), encoded by surE or yjjG. Rhea 29362, 29360; KEGG R00963; MetaNetX MNXR102032.
- GTP + Uridine → GDP + H+ + UMP in the cytosol. Uridine kinase (GTP:Uridine) (EC 2.7.1.48), encoded by udk. Rhea 27650, 27651; KEGG R00968; MetaNetX MNXR105163.
- ATP + UMP ⇌ ADP + UDP in the cytosol. UMP kinase (EC 2.7.4.4, 2.7.4.22, 2.7.4.14), encoded by cmk or pyrH. Rhea 24400, 24402; KEGG R00158; MetaNetX MNXR105118.
- ATP + Inosine → ADP + H+ + IMP in the cytosol. Insosine kinase (EC 2.7.1.73), encoded by gsk. Rhea 21142, 21143; KEGG R01131; MetaNetX MNXR100845.
- 2 ATP + H+ → P1,P4-Bis(5'-adenosyl) tetraphosphate + Diphosphate in the cytosol. Ap4A synthetase (EC 2.7.7), encoded by lysS. Rhea 34936, 34935; MetaNetX MNXR95858.
- P1,P4-Bis(5'-adenosyl) tetraphosphate + H2O → 2 ADP + 2 H+ in the cytosol. Ap4A hydrolase (EC 3.6.1.41), encoded by apaH. Rhea 24254, 24253; KEGG R00125; MetaNetX MNXR95856.
- P1,P5-Bis(5'-adenosyl) pentaphosphate + H2O → ADP + ATP + 2 H+ in the cytosol. Ap5A hydrolase (EC 3.6.1.61), encoded by apaH. Rhea 30528, 30530; KEGG R09880; MetaNetX MNXR95859.
- ATP + H2O + H+ → ITP + Ammonium in the cytosol. ATP amine hydrolysis (spontaneous) (EC 3.5.4.17, 3.5.4.18), spontaneous (no gene). Rhea 13038, 13040; KEGG R00088; MetaNetX MNXR96130.
- AMP + ITP ⇌ ADP + IDP in the cytosol. Adentylate kinase (ITP), encoded by adk. Rhea 29868, 29870; MetaNetX MNXR95453.
- H2O + ITP → H+ + IDP + Phosphate in the cytosol. Nucleoside-triphosphatase (ITP) (EC 3.6.1.5), encoded by yjeQ or yjjX. Rhea 28331, 28332; KEGG R00719; MetaNetX MNXR100892.
- H2O + ITP → H+ + IMP + Diphosphate in the cytosol. Nucleoside triphosphate pyrophosphorylase (itp) (EC 3.6.1.8, 3.6.1.-, 3.6.1.9), encoded by yggV. Rhea 29399, 29402; KEGG R00720; MetaNetX MNXR102056.
- CMP + H2O → Cytosine + Alpha-D-Ribose 5-phosphate in the cytosol. CMP nucleosidase (EC 3.2.2.10), no gene assigned. MetaNetX MNXR96804.
- ATP + CMP ⇌ ADP + CDP in the cytosol. Cytidylate kinase (CMP) (EC 2.7.4.25, 2.7.4.14), encoded by cmk. Rhea 11603, 11601; KEGG R00512; MetaNetX MNXR97047.
- ATP + CDP ⇌ ADP + CTP in the cytosol. Nucleoside-diphosphate kinase (ATP:CDP) (EC 2.7.4.6), encoded by ndk or adk. Rhea 25240, 25239; KEGG R00570; MetaNetX MNXR101936.
- CTP + H2O → CDP + H+ + Phosphate in the cytosol. Nucleoside-triphosphatase (CTP) (EC 3.6.1.5, 3.6.1.15), encoded by yjeQ. Rhea 29389, 29387; KEGG R00569; MetaNetX MNXR102045.
- CDP + Reduced thioredoxin → DCDP + H2O + Oxidized thioredoxin in the cytosol. Ribonucleoside-diphosphate reductase (CDP) (EC 1.17.4.1), encoded by ((nrdA and nrdB) and trxA) or ((nrdA and nrdB) and trxC). KEGG R02024; MetaNetX MNXR104064.
- ATP + DCMP ⇌ ADP + DCDP in the cytosol. Cytidylate kinase (dCMP) (EC 2.7.4.13, 2.7.4.14, 2.7.4.25), encoded by cmk. Rhea 25096, 25094; KEGG R01665; MetaNetX MNXR97053.
- ATP + DCDP ⇌ ADP + DCTP in the cytosol. Nucleoside-diphosphate kinase (ATP:dCDP) (EC 2.7.4.6), encoded by adk or ndk. Rhea 27678, 27681; KEGG R02326; MetaNetX MNXR101939.
- DCTP + H2O + H+ → DUTP + Ammonium in the cytosol. DCTP deaminase (EC 3.5.4.13), encoded by dcd. Rhea 22683, 22681; KEGG R02325; MetaNetX MNXR97201.
- DUTP + H2O → DUMP + H+ + Diphosphate in the cytosol. DUTP diphosphatase (EC 3.6.1.-, 3.6.1.23, 3.6.1.9), encoded by dut or yfaO. Rhea 10251, 10249; KEGG R02100; MetaNetX MNXR97822.
- DUMP + H2O → Deoxyuridine + Phosphate in the cytosol. 5'-nucleotidase (dUMP) (EC 3.1.3.5, 3.1.3.89), encoded by SSON_2348 or surE or yjjG. Rhea 29358, 29355; KEGG R02102; MetaNetX MNXR102028.
- ATP + Deoxyuridine → ADP + DUMP + H+ in the cytosol. Deoxyuridine kinase (ATP:Deoxyuridine) (EC 2.7.1.145, 2.7.1.21), encoded by tdk. Rhea 28209, 28206; KEGG R02099; MetaNetX MNXR97817.
- DUMP + 5,10-Methylenetetrahydrofolate → 7,8-Dihydrofolate + DTMP in the cytosol. Thymidylate synthase (EC 2.1.1.45), encoded by thyA. Rhea 12106, 12104; KEGG R02101; MetaNetX MNXR104889.
- ATP + DTMP ⇌ ADP + DTDP in the cytosol. DTMP kinase (EC 2.7.4.13, 2.7.4.12, 2.7.4.9), encoded by tmk. Rhea 13520, 13518; KEGG R02094; MetaNetX MNXR97804.
- ATP + DTDP ⇌ ADP + DTTP in the cytosol. Nucleoside-diphosphate kinase (ATP:dTDP) (EC 2.7.4.6), encoded by adk or ndk. Rhea 27682, 27684; KEGG R02093; MetaNetX MNXR101937.
- DTTP + H2O → DTMP + H+ + Diphosphate in the cytosol. Nucleoside triphosphate pyrophosphorylase (dttp) (EC 3.6.1.19, 3.6.1.9), encoded by mazG or yfaO. Rhea 28537, 28534; KEGG R11323; MetaNetX MNXR97809.
- DTMP + H2O → Phosphate + Thymidine in the cytosol. 5'-nucleotidase (dTMP) (EC 3.1.3.35, 3.1.3.89, 3.1.3.5), encoded by SSON_2348 or surE or yjjG. Rhea 11081, 11083; KEGG R01569; MetaNetX MNXR102035.
- ATP + Thymidine → ADP + DTMP + H+ in the cytosol. Thymidine kinase (ATP:thymidine) (EC 2.7.1.145, 2.7.1.21), encoded by tdk. Rhea 19130, 19132; KEGG R01567; MetaNetX MNXR104885.
- ATP + DUMP ⇌ ADP + DUDP in the cytosol. Uridylate kinase (dUMP) (EC 2.7.4.13, 2.7.4.4, 2.7.4.9), encoded by pyrH. Rhea 30658, 30655; KEGG R02098; MetaNetX MNXR105160.
- ATP + DUDP ⇌ ADP + DUTP in the cytosol. Nucleoside-diphosphate kinase (ATP:dUDP) (EC 2.7.4.6), encoded by ndk or adk. Rhea 28584, 28583; KEGG R02331; MetaNetX MNXR101938.
- DCTP + H2O → DCMP + H+ + Diphosphate in the cytosol. Nucleoside triphosphate pyrophosphorylase (dctp) (EC 3.6.1.9, 3.6.1.12, 3.6.1.65), encoded by mazG or yfaO or SSON_1397. Rhea 22637, 22636; KEGG R01668; MetaNetX MNXR97203.
- DCMP + H2O → Deoxycytidine + Phosphate in the cytosol. 5'-nucleotidase (dCMP) (EC 3.1.3.5, 3.1.3.89), encoded by surE or SSON_2348. Rhea 29364, 29365; KEGG R01664; MetaNetX MNXR102033.
- Deoxycytidine + H2O + H+ → Deoxyuridine + Ammonium in the cytosol. Deoxycytidine deaminase (EC 3.5.4.5), encoded by cdd. Rhea 13436, 13434; KEGG R02485; MetaNetX MNXR97207.
- CDP + Glutaredoxin (reduced) → DCDP + Glutaredoxin (oxidized) + H2O in the cytosol. Ribonucleoside-diphosphate reductase (CDP) (glutaredoxin), encoded by (grxA and (nrdE and nrdF)) or (grxC and (nrdE and nrdF)) or (ydhD and (nrdE and nrdF)) or (grxB and (nrdE and nrdF)). MetaNetX MNXR104065.
- CTP + H2O → CMP + H+ + Diphosphate in the cytosol. Nucleoside triphosphate pyrophosphorylase (ctp) (EC 3.6.1.8, 3.6.1.9, 3.6.1.65), encoded by SSON_1397 or mazG. Rhea 27765, 27763; KEGG R00515; MetaNetX MNXR102053.
- CTP + 2 Flavodoxin reduced + 2 H+ → DCTP + 2 Flavodoxin semi oxidized + H2O in the cytosol. Ribonucleoside-triphosphate reductase (CTP) (flavodoxin), encoded by (fldA and fpr and nrdD and nrdG) or (fldB and fpr and nrdD and nrdG) or (fldA and nrdD) or (fldB and nrdD). MetaNetX MNXR104078.
- P1,P4-Bis(5'-guanosyl) tetraphosphate + H2O → 2 GDP + 2 H+ in the cytosol. Gp4G hydrolase, encoded by apaH. Rhea 30204, 30205; MetaNetX MNXR100398.
- GTP + H2O + H+ → Ammonium + XTP in the cytosol. GTP amine hydrolysis (spontaneous), spontaneous (no gene). MetaNetX MNXR100459.
- H2O + XTP → H+ + Phosphate + XDP in the cytosol. Nucleoside-triphosphatase (XTP) (EC 3.6.1), encoded by yjjX. Rhea 28406, 28409; MetaNetX MNXR102041.
- H2O + XTP → H+ + Diphosphate + Xanthosine 5'-phosphate in the cytosol. Nucleoside triphosphate pyrophosphorylase (xtp) (EC 3.6.1.66, 3.6.1.-), encoded by yggV. Rhea 28613, 28610; KEGG R02720; MetaNetX MNXR102051.
- GTP → 3',5'-Cyclic GMP + Diphosphate in the cytosol. Guanylate cyclase (EC 4.6.1.2, 4.6.1.1), no gene assigned. Rhea 13668, 13667; KEGG R00434; MetaNetX MNXR100463.
- 3',5'-Cyclic GMP + H2O → GMP + H+ in the cytosol. 3',5'-cyclic-nucleotide phosphodiesterase (EC 3.1.4.35, 3.1.4.17), encoded by SSON_1635. Rhea 16957, 16958; KEGG R01234; MetaNetX MNXR100078.
- H2O + IMP → Inosine + Phosphate in the periplasm. 5'-nucleotidase (IMP) (EC 3.1.3.5, 3.1.3.99), encoded by ushA or aphA. Rhea 27721, 27718; KEGG R01126; MetaNetX MNXR102030.
- DIMP C10H12N4O7P + H2O → Deoxyinosine + Phosphate in the periplasm. 5'-nucleotidase (dIMP) (periplasm), encoded by ushA or aphA. Rhea 29386, 29384; MetaNetX MNXR102031.
- DUMP + H2O → Deoxyuridine + Phosphate in the periplasm. 5'-nucleotidase (dUMP) (EC 3.1.3.5, 3.1.3.89), encoded by ushA or aphA. Rhea 29358, 29355; KEGG R02102; MetaNetX MNXR102028.
- H2O + UMP → Phosphate + Uridine in the periplasm. 5'-nucleotidase (UMP) (EC 3.1.3.5), encoded by ushA or aphA. Rhea 29362, 29360; KEGG R00963; MetaNetX MNXR102032.
- DCMP + H2O → Deoxycytidine + Phosphate in the periplasm. 5'-nucleotidase (dCMP) (EC 3.1.3.5, 3.1.3.89), encoded by ushA or aphA. Rhea 29364, 29365; KEGG R01664; MetaNetX MNXR102033.
- CMP + H2O → Cytidine + Phosphate in the cytosol. 5'-nucleotidase (CMP) (EC 3.1.3.5, 3.1.3.91), encoded by surE. Rhea 29370, 29368; KEGG R00511; MetaNetX MNXR102034.
- Cytidine + H2O + H+ → Ammonium + Uridine in the cytosol. Cytidine deaminase (EC 3.5.4.5), encoded by cdd. Rhea 16069, 16070; KEGG R01878; MetaNetX MNXR97039.
- Cytidine + GTP → CMP + GDP + H+ in the cytosol. Cytidine kinase (GTP) (EC 2.7.1.48, 2.7.1.213), encoded by udk. Rhea 28165, 28164; KEGG R00517; MetaNetX MNXR97042.
- CMP + H2O → Cytidine + Phosphate in the periplasm. 5'-nucleotidase (CMP) (EC 3.1.3.5, 3.1.3.91), encoded by ushA or aphA. Rhea 29370, 29368; KEGG R00511; MetaNetX MNXR102034.
- DTMP + H2O → Phosphate + Thymidine in the periplasm. 5'-nucleotidase (dTMP) (EC 3.1.3.35, 3.1.3.89, 3.1.3.5), encoded by ushA or aphA. Rhea 11081, 11083; KEGG R01569; MetaNetX MNXR102035.
- DAMP + H2O → Deoxyadenosine + Phosphate in the periplasm. 5'-nucleotidase (dAMP) (EC 3.1.3.5, 3.1.3.89), encoded by ushA or aphA. Rhea 29371, 29374; KEGG R02088; MetaNetX MNXR102036.
- AMP + H2O → Adenosine + Phosphate in the cytosol. 5'-nucleotidase (AMP) (EC 3.1.3.5), encoded by surE. Rhea 29376, 29378; KEGG R00183; MetaNetX MNXR102037.
- Adenosine + H2O + H+ → Inosine + Ammonium in the cytosol. Adenosine deaminase (EC 3.5.4.4), encoded by add. Rhea 24411, 24408; KEGG R01560; MetaNetX MNXR95432.
- Adenosine + ATP → ADP + AMP + H+ in the cytosol. Adenosine kinase (EC 2.7.1.74, 2.7.1.20), encoded by adk. Rhea 20827, 20824; KEGG R00185; MetaNetX MNXR95456.
- AMP + H2O → Adenosine + Phosphate in the periplasm. 5'-nucleotidase (AMP) (EC 3.1.3.5), encoded by ushA or aphA. Rhea 29376, 29378; KEGG R00183; MetaNetX MNXR102037.
- DGMP + H2O → Deoxyguanosine + Phosphate in the periplasm. 5'-nucleotidase (dGMP) (EC 3.1.3.5, 3.1.3.89), encoded by ushA or aphA. Rhea 29382, 29380; KEGG R01968; MetaNetX MNXR102038.
- ATP + GDP ⇌ ADP + GTP in the cytosol. Nucleoside-diphosphate kinase (ATP:GDP) (EC 2.7.4.6), encoded by adk or ndk. Rhea 27689, 27686; KEGG R00330; MetaNetX MNXR96119.
- GMP + H2O → Guanosine + Phosphate in the periplasm. 5'-nucleotidase (GMP) (EC 3.1.3.5), encoded by ushA or aphA. Rhea 27715, 27716; KEGG R01227; MetaNetX MNXR100381.
- GTP + H2O → GDP + H+ + Phosphate in the cytosol. Nucleoside-triphosphatase (GTP) (EC 3.6.1.5, 3.6.5.5, 3.6.1.15, 3.6.5.3, 3.6.5.1, 3.6.5.2, 3.6.5.6, 3.6.5.4), encoded by yjeQ. Rhea 19669, 19671; KEGG R00335; MetaNetX MNXR102043.
- GTP + H2O → GDP + H+ + Phosphate in the periplasm. Nucleoside-triphosphatase (GTP) (periplasm) (EC 3.6.1.5, 3.6.5.5, 3.6.1.15, 3.6.5.3, 3.6.5.1, 3.6.5.2, 3.6.5.6, 3.6.5.4), encoded by appA. Rhea 19669, 19671; KEGG R00335; MetaNetX MNXR102043.
- ATP + UDP ⇌ ADP + UTP in the cytosol. Nucleoside-diphosphate kinase (ATP:UDP) (EC 2.7.4.6), encoded by adk or ndk. Rhea 25101, 25098; KEGG R00156; MetaNetX MNXR101935.
- H2O + UTP → H+ + Diphosphate + UMP in the cytosol. Nucleoside triphosphate pyrophosphorylase (utp) (EC 3.6.1.8, 3.6.1.9), encoded by mazG. Rhea 29397, 29398; KEGG R00662; MetaNetX MNXR102055.
- 2 Flavodoxin reduced + 2 H+ + UTP → DUTP + 2 Flavodoxin semi oxidized + H2O in the cytosol. Ribonucleoside-triphosphate reductase (UTP) (flavodoxin), encoded by (fldA and fpr and nrdD and nrdG) or (fldB and fpr and nrdD and nrdG) or (fldA and nrdD) or (fldB and nrdD). MetaNetX MNXR104081.
- GTP + H2O → GMP + H+ + Diphosphate in the cytosol. Nucleoside triphosphate pyrophosphorylase (gtp) (EC 3.6.1.8, 3.6.1.-, 3.6.1.9), encoded by mutT or mazG. Rhea 29391, 29392; KEGG R00426; MetaNetX MNXR102052.
- ATP + H2O → AMP + H+ + Diphosphate in the cytosol. Nucleoside triphosphate pyrophosphorylase (atp) (EC 3.6.1.8, 3.6.1.9), encoded by mazG. Rhea 14248, 14247; KEGG R00087; MetaNetX MNXR102054.
- ATP + H+ + Nicotinate D-ribonucleotide ⇌ Deamino-NAD+ + Diphosphate in the cytosol. Nicotinate-nucleotide adenylyltransferase (EC 2.7.7.18, 2.7.7.1), encoded by ybeN. Rhea 22863, 22861; KEGG R03005; MetaNetX MNXR101978.
- ADP + Reduced thioredoxin → DADP + H2O + Oxidized thioredoxin in the cytosol. Ribonucleoside-diphosphate reductase (ADP) (EC 1.17.4.1), encoded by ((nrdA and nrdB) and trxC) or ((nrdA and nrdB) and trxA). KEGG R02017; MetaNetX MNXR104060.
- ATP + DAMP ⇌ ADP + DADP in the cytosol. Deoxyadenylate kinase (EC 2.7.4.11, 2.7.4.13, 2.7.4.3), encoded by adk. Rhea 23100, 23103; KEGG R01547; MetaNetX MNXR96117.
- ATP + DADP ⇌ ADP + DATP in the cytosol. Nucleoside-diphosphate kinase (ATP:dADP) (EC 2.7.4.6), encoded by adk or ndk. Rhea 27675, 27674; KEGG R01137; MetaNetX MNXR101940.
- DATP + H2O + H+ → DITP(4-) + Ammonium in the cytosol. DATP amine hydrolysis (spontaneous), spontaneous (no gene). MetaNetX MNXR97174.
- DITP(4-) + H2O → DIDP; 2'-deoxyinosine-5'-diphosphate(3-) + H+ + Phosphate in the cytosol. Nucleoside-triphosphatase (dITP), encoded by yjjX. Rhea 30862, 30860; MetaNetX MNXR102040.
- DITP(4-) + H2O → DIMP C10H12N4O7P + H+ + Diphosphate in the cytosol. Nucleoside triphosphate pyrophosphorylase (ditp) (EC 3.6.1.66, 3.6.1.-), encoded by yggV. Rhea 28343, 28342; KEGG R03531; MetaNetX MNXR102050.
- DIMP C10H12N4O7P + H2O → Deoxyinosine + Phosphate in the cytosol. 5'-nucleotidase (dIMP), encoded by SSON_2348 or surE. Rhea 29386, 29384; MetaNetX MNXR102031.
- DATP + H2O → DAMP + H+ + Diphosphate in the cytosol. Nucleoside triphosphate pyrophosphorylase (datp) (EC 3.6.1.19, 3.6.1.9), encoded by mazG or ntpA. Rhea 28336, 28337; MetaNetX MNXR97173.
- DAMP + H2O → Deoxyadenosine + Phosphate in the cytosol. 5'-nucleotidase (dAMP) (EC 3.1.3.5, 3.1.3.89), encoded by SSON_2348 or surE. Rhea 29371, 29374; KEGG R02088; MetaNetX MNXR102036.
- Deoxyadenosine + H2O + H+ → Deoxyinosine + Ammonium in the cytosol. Deoxyadenosine deaminase (EC 3.5.4.4), encoded by add. Rhea 28193, 28190; KEGG R02556; MetaNetX MNXR97076.
- ADP + Glutaredoxin (reduced) → DADP + Glutaredoxin (oxidized) + H2O in the cytosol. Ribonucleoside-diphosphate reductase (ADP) (glutaredoxin), encoded by (grxB and (nrdE and nrdF)) or (grxC and (nrdE and nrdF)) or (ydhD and (nrdE and nrdF)) or (grxA and (nrdE and nrdF)). MetaNetX MNXR104061.
- GDP + Reduced thioredoxin → DGDP + H2O + Oxidized thioredoxin in the cytosol. Ribonucleoside-diphosphate reductase (GDP) (EC 1.17.4.1), encoded by ((nrdA and nrdB) and trxA) or ((nrdA and nrdB) and trxC). KEGG R02019; MetaNetX MNXR104062.
- ATP + DGMP ⇌ ADP + DGDP in the cytosol. Deoxyguanylate kinase (dGMP:ATP) (EC 2.7.4.13, 2.7.4.12, 2.7.4.8), encoded by gmk. Rhea 12697, 12699; KEGG R02090; MetaNetX MNXR97320.
- ATP + DGDP ⇌ ADP + DGTP in the cytosol. Nucleoside-diphosphate kinase (ATP:dGDP) (EC 2.7.4.6), encoded by adk or ndk. Rhea 27692, 27690; KEGG R01857; MetaNetX MNXR96118.
- DGTP + H2O → DGMP + H+ + Diphosphate in the cytosol. Nucleoside triphosphate pyrophosphorylase (dgtp) (EC 3.6.1.-, 3.6.1.19, 3.6.1.9), encoded by mutT or mazG. Rhea 28364, 28363; KEGG R01855; MetaNetX MNXR102049.
- DGMP + H2O → Deoxyguanosine + Phosphate in the cytosol. 5'-nucleotidase (dGMP) (EC 3.1.3.5, 3.1.3.89), encoded by SSON_2348 or surE. Rhea 29382, 29380; KEGG R01968; MetaNetX MNXR102038.
- GDP + Glutaredoxin (reduced) → DGDP + Glutaredoxin (oxidized) + H2O in the cytosol. Ribonucleoside-diphosphate reductase (GDP) (glutaredoxin), encoded by (grxA and (nrdE and nrdF)) or (grxC and (nrdE and nrdF)) or (grxB and (nrdE and nrdF)) or (ydhD and (nrdE and nrdF)). MetaNetX MNXR104063.
- Reduced thioredoxin + UDP → DUDP + H2O + Oxidized thioredoxin in the cytosol. Ribonucleoside-diphosphate reductase (UDP) (EC 1.17.4.1), encoded by ((nrdA and nrdB) and trxA) or ((nrdA and nrdB) and trxC). KEGG R02018; MetaNetX MNXR104066.
- Glutaredoxin (reduced) + UDP → DUDP + Glutaredoxin (oxidized) + H2O in the cytosol. Ribonucleoside-diphosphate reductase (UDP) (glutaredoxin), encoded by (grxA and (nrdE and nrdF)) or (grxB and (nrdE and nrdF)) or (grxC and (nrdE and nrdF)) or (ydhD and (nrdE and nrdF)). MetaNetX MNXR104067.
- ATP + 2 Flavodoxin reduced + 2 H+ → DATP + 2 Flavodoxin semi oxidized + H2O in the cytosol. Ribonucleoside-triphosphate reductase (ATP) (flavodoxin), encoded by (fldA and fpr and nrdD and nrdG) or (fldB and fpr and nrdD and nrdG) or (fldA and nrdD) or (fldB and nrdD). MetaNetX MNXR104072.
- 2 Flavodoxin reduced + GTP + 2 H+ → DGTP + 2 Flavodoxin semi oxidized + H2O in the cytosol. Ribonucleoside-triphosphate reductase (GTP) (flavodoxin), encoded by (fldA and fpr and nrdD and nrdG) or (fldB and fpr and nrdD and nrdG) or (fldA and nrdD) or (fldB and nrdD). MetaNetX MNXR104075.
- H2O + Xanthosine 5'-phosphate → Phosphate + Xanthosine in the periplasm. 5'-nucleotidase (XMP) (EC 3.1.3.5), encoded by ushA or aphA. Rhea 28532, 28530; KEGG R02719; MetaNetX MNXR102029.